Pathway: dUMP biosynthesis
Organism: Wigglesworthia glossinidia brevipalpis

Class: Pyrimidine metabolism

Sub-pathway: dUMP from dCTP (dUTP route)
Step 1 of 2: dCTP deaminase, gene dcd (WIGBR5370), UniProt Q8D218, EC 3.5.4.13
  dCTP + H2O + H(+) = dUTP + NH4(+) [RHEA:22680]
  Evidence for the pathway: by sequence model
Step 2 of 2: Deoxyuridine 5'-triphosphate nucleotidohydrolase, gene dut (WIGBR4010), UniProt Q8D2F3, EC 3.6.1.23
  dUTP + H2O = dUMP + diphosphate + H(+) [RHEA:10248]
  Cofactors: Mg(2+)
  Evidence for the pathway: by sequence model
